# Catechol O-methyltransferase (Catechol O-methyltransferase A, comta, UniProt F4ZGF2)

Organism: Danio rerio
Cofactors: Magnesium
EC: 2.1.1.6

## Reactions catalysed
S-Adenosylmethionine + Dopamine => S-Adenosylhomocysteine + 3-Methoxytyramine
S-Adenosylmethionine + 3,4-Dihydroxybenzeneacetic acid => S-Adenosylhomocysteine + Homovanillic acid
S-Adenosylmethionine + 3,4-Dihydroxyphenylglycol => S-Adenosylhomocysteine + Vanylglycol
S-Adenosylmethionine + 3,4-Dihydroxyphenylglycol <=> S-Adenosylhomocysteine + Vanylglycol
S-Adenosylmethionine + 3,4-Dihydroxymandelic acid <=> S-Adenosylhomocysteine + Vanillylmandelic acid
S-Adenosylmethionine + Norepinephrine => S-Adenosylhomocysteine + Normetanephrine
S-Adenosylmethionine + Epinephrine => S-Adenosylhomocysteine + Metanephrine

## Function
Catalyzes the O-methylation, and thereby the inactivation, of catecholamine neurotransmitters and catechol hormones. Shows highest activity towards catecholestrogens and dobutamine. Also has lower activity towards L-DOPA, dopamine and epinephrine. Active towards the xenobiotic compounds methyl-DOPA, carbidopa, isoproterenol, and apomorphine.